# NDP:alpha-D-aldose-1-phosphate nucleotidyltransferase
KEGG reaction R03143

[Equation]
NDP + alpha-D-Aldose 1-phosphate <=> Orthophosphate + NDP-aldose

[Compounds]
  Orthophosphate (C00009, H3PO4)
  NDP (C00454, C5H11O10P2R)
  alpha-D-Aldose 1-phosphate (C00991)
  NDP-aldose (C01599)

[Enzymes]
  aldose-1-phosphate nucleotidyltransferase (EC 2.7.7.37)
